Organism: Rhodospirillum rubrum (strain ATCC 11170 / ATH 1.1.1 / DSM 467 / LMG 4362 / NCIMB 8255 / S1)

Sub-pathway: glycolate from 2-phosphoglycolate
Step 1 of 1: Phosphoglycolate phosphatase, gene cbbZ (Rru_A3031), UniProt Q2RPW9, EC 3.1.3.18
  2-phosphoglycolate + H2O = glycolate + phosphate [RHEA:14369]
  Cofactors: Mg(2+)
  Function: Specifically catalyzes the dephosphorylation of 2-phosphoglycolate. Is involved in the dissimilation of the intracellular 2-phosphoglycolate formed during the DNA repair of 3'-phosphoglycolate ends, a major class of DNA lesions induced by oxidative stress.
  Evidence for the pathway: by sequence model

Pathway: glycolate biosynthesis (organic acid metabolism) in Rhodospirillum rubrum (strain ATCC 11170 / ATH 1.1.1 / DSM 467 / LMG 4362 / NCIMB 8255 / S1).
